Automatic matches of the figure's words to Homo sapiens gene names (unchecked): TLR4, MYD88, TLR3, TBK1, IRF3, JAK1, TYK2, STAT1

Caption: In TLR3/4 activated macrophages, TRIF-mediated RIP1/IRF3 and RIP1/RIP3 signaling pathways are enhanced by the caspase inhibitor zVAD, leading to IFN production and necrosome formation, respectively. Autocrine IFNR-JAK-STAT1 action further increases ROS production, which is a prerequisite for autophagic cell necroptosis. zVAD also inhibits LPS- and poly I:C-elicited ERK and Akt activation, both of which are not involved in the cell death mechanism.
Paper: Pan-Caspase Inhibitor zVAD Induces Necroptotic and Autophagic Cell Death in TLR3/4-Stimulated Macrophages. Yuan-Shen Chen, et al. Mol Cells. 2022 Apr 30;45(4):257-272. PMC9001149, F10
Pathway figure: Signaling pathway and molecular mechanisms underlying TLR/zVAD-induced autophagic cell necroptosis
